CAMK2G (calcium/calmodulin-dependent protein kinase II gamma)
Signalling relations curated in SPIKE. Organism: Homo sapiens.

Member of: CAMK2 (complex); CAMK2s (family)
Upstream: mir-219 inhibits (-) CAMK2G [Kocerha 2009, PMID 19196972]
Interacts with: ACTN4 (IP) [PMID 16713569]